Caption: Illustration of key components involved in the Pi stress metabolic pathway in Zygophyllum xanthoxylum. Black solid arrows and red terminated lines represent positive regulation and suppressed expression, respectively. Dotted black arrows indicate no-effect. Gray boxes represent responses of Pi deficiency. Pink boxes show the condition of the external environment. Dotted boxes represent plant hormones. Words with green backgrounds express plant and rhizosphere tissues. Blue ovals show the cells in the roots and leaves. Within cells, green ovals represent the chloroplast. Purple ovals represent the mitochondria. Red ovals represent the endoplasmic reticulum. Yellow boxes represent transporters. CK, cytokinins; GA, gibberellin; ABA, abscisic acid; ET, ethylene; RSA, root system architecture; Pi, inorganic phosphorus; PEP, phosphoenolpyruvate; TCA cycle, tricarboxylic acid cycle. Redrawn from Ren et al. (2018).
Paper: Transcriptome Analysis of Zygophyllum xanthoxylum Adaptation Strategies to Phosphate Stress. Xiaowei Hu, et al. Front Plant Sci. 2021;12:723595. PMC8545990, F9
Pathway figure: Transcriptome Analysis of Zygophyllum xanthoxylum Adaptation Strategies to Phosphate Stress
